GDA: innate immunity interactions
Curated in InnateDB. Organism: Homo sapiens.

SNTA1 physically interacts with GDA (physical interaction). peptide array, PMID 15123239; unspecified method, PMID 15123239